A biochemical reaction

Equation:
D-Glucose + Acceptor <=> D-Glucono-1,5-lactone + Reduced acceptor

Compounds:
* Acceptor (C00028)
* Reduced acceptor (C00030)
* D-Glucose (C00031, C6H12O6)
* D-Glucono-1,5-lactone (C00198, C6H10O6)

Substrate-product pairs:
* D-Glucose / D-Glucono-1,5-lactone (RC00066)

The reaction described above: D-glucose:acceptor oxidoreductase
KEGG reaction R10411

Enzymes:
* soluble quinoprotein glucose dehydrogenase (EC 1.1.99.35)
